RHEA:68312: 1D-myo-inositol 1,2,3,4,5-pentakisphosphate + H2O = 1D-myo-inositol 2,3,4,5-tetrakisphosphate + phosphate

Participants:
- 1D-myo-inositol 1,2,3,4,5-pentakisphosphate [1D-myo-inositol 1,2,3,4,5-pentakisphosphate(10−)]: CHEBI:177294; formula C6H7O21P5, charge -10; SMILES O=P([O-])([O-])O[C@@H]1[C@@H](OP(=O)([O-])[O-])[C@H](OP(=O)([O-])[O-])[C@@H](O)[C@H](OP(=O)([O-])[O-])[C@@H]1OP(=O)([O-])[O-]
- H2O [water]: CHEBI:15377; formula H2O, charge 0; SMILES O
- 1D-myo-inositol 2,3,4,5-tetrakisphosphate [1D-myo-inositol 2,3,4,5-tetrakisphosphate(8−)]: CHEBI:177295; formula C6H8O18P4, charge -8; SMILES O=P([O-])([O-])O[C@@H]1[C@@H](OP(=O)([O-])[O-])[C@@H](OP(=O)([O-])[O-])[C@@H](O)[C@H](O)[C@H]1OP(=O)([O-])[O-]
- phosphate [hydrogenphosphate]: CHEBI:43474; formula HO4P, charge -2; SMILES O=P([O-])([O-])O
Reaction SMILES (left to right): O=P([O-])([O-])O[C@@H]1[C@@H](OP(=O)([O-])[O-])[C@H](OP(=O)([O-])[O-])[C@@H](O)[C@H](OP(=O)([O-])[O-])[C@@H]1OP(=O)([O-])[O-].[H]O[H]>>O=P([O-])([O-])O[C@@H]1[C@@H](OP(=O)([O-])[O-])[C@@H](OP(=O)([O-])[O-])[C@@H](O)[C@H](O)[C@H]1OP(=O)([O-])[O-].O=P([O-])([O-])O
Status: approved, chemically balanced.
Cross-references: EcoCyc RXN-17495; MetaCyc RXN-17495

Enzymes curated in Swiss-Prot (1 proteins, 1 organisms):
- Escherichia coli (strain K12): appA, Phytase AppA (P07102; physiological direction left-to-right; experimental; PMID:11035187, PMID:8387749)

Literature: PMID:11035187
